H2AX
Type: protein
Organism: Homo sapiens
Identifier: P16104
Protein name: Histone H2AX

Targets:
H2AX up-regulates MDC1 by binding. PMID 16377563
H2AX up-regulates NBN by binding. PMID 15635255